Dysregulated major signalling pathways dysregulated in diabetic cardiomyopathy
Adeno-associated viral (AAV) vector-mediated therapeutics for diabetic cardiomyopathy – current and future perspectives. Darnel Prakoso, et al. Clin Sci (Lond). 2021 Jun;135(11):1369-1387. PMC8187922, F1

Diabetes-induced molecular impairments lead to cardiac remodelling, inflammation, oxidative stress and impaired calcium handling, contributing to cardiac dysfunction that initially develops as diastolic dysfunction. Over time, impairment of endothelial and smooth muscle cells in the vasculature can lead to reduced coronary microvascular blood flow, as a result of this microvascular dysfunction. The dysfunction in the vasculature and the myocardium can eventually lead to LV systolic dysfunction; Akt, protein kinase B; CTGF, connective tissue growth factor; eNOS, endothelial nitric oxide synthase; HBP, hexosamine biosynthesis pathway; LV, left ventricular; NFκB, nuclear factor-κB; Nox, NADPH oxidase; PI3K, phosphoinositide-3 kinase; PKC, protein kinase-C; PLN, phospholamban; ROS, reactive oxygen species; SERCA2a, sarcoplasmic/endoplasmic reticulum ATPase- Ca2+; TGF-β, transforming growth factor-β; TNFα, tumour necrosis factor-α (see text for references).
